terminal olefins biosynthesis II

Organisms with evidence: Botryococcus braunii
Source: PlantCyc 17.0

Identifier: PWY-7029
Pathway class: Alkene Biosynthesis
Expected taxonomic range: Eukaryota; Bacteria
References: PMID 21531827, 17731762

Summary:
General Background Organisms produce hydrocarbons of different types by different mechanisms. Several mechanisms have been described for the production of hydrocarbons from fatty acids or their intermediates, including synthesis of alkanes from fatty aldehydes by decarbonylation (see alkane biosynthesis I and alkane biosynthesis II), synthesis of long-chain olefins by head-to head condensation of fatty acids (see for example hentriaconta-3,6,9,12,15,19,22,25,28-nonaene biosynthesis), and production of alkenes from fatty acids by decarboxylation (see terminal olefins biosynthesis I and terminal olefins biosynthesis II). 1-Alkenes are acyclic hydrocarbons with a single carbon-carbon double bond at the very end of the molecule. Terminal olefins are similar, but may contain additional double bonds throughout the molecule. They are natural products that have important industrial applications as both fuels and chemicals. 1-Alkenes have been reported to occur in both prokaryotes eukaryotes, and are produced by several mechanisms. One such mechanism is the decarbonylation of unsaturated fatty aldehydes [PMID 17731762, 3343228]. However, in some cases the alkenes are synthesized by decarboxylation of free fatty acids. Examples are 1-pentadecene in beetles of the genus Tribolium, 1-heptadecene and related higher unsaturated polyenes in plants such as Carthamus tinctorius [PMID 2583180, 3816783], and C23-C33 dienes and trienes in the green microalga Botryococcus braunii BOT88-2. About This Pathway The locations of double bonds and the stereochemistry of the n-alkadienes produced by the green algae Botryococcus braunii BOT88-2 resemble that of oleate, suggesting that oleate is the direct precursor of the n-alkadienes. Oleate is first extended by successive addition of C2 units derived from malonyl Co-A. Once the appropriate chain length is attained, the compound is decarboxylated and released from the complex. This system that has been named the elongation-decarboxylation mechanism. An isomerization system in Botryococcus braunii converts oleate to elaidate, resulting in production of both cis and trans dienes [PMID 12405558]. The cyanobacterium Synechococcus sp. PCC 7002 produces several terminal olefins [PMID 17731762], the major ones being 1-nonadecene and 1,14-nonadecadiene, although 1-octadecene and an unspecified form of octadecadiene are also formed [PMID 21531827]. These terminal olefins are produced from fatty-acyl-[acp] molecules that are one carbon shorter than the olefins in the same elongation-decarboxylation process that has been described in Botryococcus braunii. In Synechococcus sp. PCC 7002 this transformation is catalyzed by a single large polyketide synthase (PKS) that is encoded by the ols gene [PMID 21531827]. The synthase, which includes eight domains, catalyzes the transfer of the activated fatty acyl from a free carrier protein to an internal acyl-carrier protein module. Once loaded, a central extension module adds two carbons from malonyl-coenzyme A to the acyl-substrate (the third carbon is released as a CO2 molecule) and reduces the β-keto group to a β-hydroxyl. The β-hydroxyl group is activated via sulfation, and subsequently dehydrated, decarboxylated, and finally cleaved off as a terminal olefin [PMID 21531827].

Reaction steps:
1. an acyl-[acyl-carrier protein] + malonyl-CoA + a reduced two electron carrier + H+ => a terminal olefin + CO2 + ACP + coenzyme A + an oxidized electron carrier (EC 2.3.1; RXN-13260)
   no enzyme is linked to this step in the database
